Pathway: hydrogen sulfide biosynthesis
Organism: Cryptococcus deneoformans (strain B-3501A) (Cryptococcus neoformans var. neoformans serotype D)

Class: Sulfur metabolism

Sub-pathway: sulfite from sulfate
Step 1 of 3: Sulfate adenylyltransferase, gene MET3 (CNBH3400), UniProt P0CN05, EC 2.7.7.4
  sulfate + ATP + H(+) = adenosine 5'-phosphosulfate + diphosphate [RHEA:18133]
  Regulation: Allosterically inhibited by 3'-phosphoadenosine 5'-phosphosulfate (PAPS).
  Location: Cytoplasm
  Function: Catalyzes the first intracellular reaction of sulfate assimilation, forming adenosine-5'-phosphosulfate (APS) from inorganic sulfate and ATP. Plays an important role in sulfate activation as a component of the biosynthesis pathway of sulfur-containing amino acids.
  Evidence for the pathway: by sequence model
